Pathway figure: Proposed circuit activated during reinstatement of cocaine seeking
Paper: Optogenetic Evidence That Pallidal Projections, Not Nigral Projections, from the Nucleus Accumbens Core Are Necessary for Reinstating Cocaine Seeking. Michael T. Stefanik, et al. J Neurosci. 2013 Aug 21;33(34):13654-13662. PMC3755713, F6

Caption: Proposed circuit activated during reinstatement of cocaine seeking. The circuit illustrates the connectivity of regions that have been implicated in the reinstatement of drug seeking. Neurotransmission from the PL () and VTA converge on the NAcore, which sends an indirect pathway projection to the ventral pallidum, initiating drug seeking. In contrast, activity in the direct projections from the NAcore to the SN is not necessary for reinstated cocaine. Arrows indicate the direction of the projection. Red solid arrows indicate projections in which activity is required for cocaine-plus-cue-induced reinstatement, while dashed arrows identify activities that are not necessary for the behavior.
